A compound

## Properties
  Formula: C24H21NO6
  Exact mass: 419.1369
  Mol weight: 419.43

## Reactions
  this compound <=> Jadomycin B (R06670, EC 2.4.1.-)
  2,3-Dehydro-UWM6 + L-Isoleucine <=> this compound + CO2 + H2O (R09344)

## Pathways
  Biosynthesis of type II polyketide products (map01057)
  Biosynthesis of secondary metabolites (map01110)

## Classification
  Lipids > PK  Polyketides > PK08 Angucyclines
  Secondary metabolites in pathway maps [br08011.html] > Biosynthetic pathways and modules of secondary metabolites

The compound described above: Jadomycin A
KEGG compound C18680
Also called: Jadomycin B aglycon

## Cross-references
  PubChem: 124489354
